# IgD - Ig lambda 3 immunoglobulin complex, constant regions
Organism: Homo sapiens
Complex Portal accession: CPX-6908
Also called: IgD antibody complex
Assembly: Heterotetramer

Membrane-bound or secreted glycoprotein produced by B lymphocytes. In the recognition phase of humoral immunity, the membrane-bound immunoglobulins serve as receptors which, upon binding of a specific antigen, trigger the clonal expansion and differentiation of B lymphocytes into immunoglobulin-secreting plasma cells. Secreted immunoglobulins (also known as antibodies) mediate the effector phase of humoral immunity, which results in the elimination of bound antigens. IgD is the major antigen receptor isotype on the surface of most peripheral B-cells, where it is coexpressed with IgM. IgM and IgD molecules present on B cells have identical V regions and antigen-binding sites.

Properties: Immunoglobulins consist of two heavy (H) and two light (L) chain subunits. All subunits both contain extracellular constant and variable domains; the variable domains are omitted from this entry as they are unique to each B cell. The antigen binding site is formed by three regions of sequence variability (the complementarity determining regions, or CDRs) of one heavy chain pairing with the three CDRs of its associated light chain. The variable domains are assembled by a process called V-(D)-J rearrangement and can then be subjected to somatic hypermutations which, after exposure to antigen and selection, allow affinity maturation for a particular antigen. Thus, each immunoglobulin has two antigen binding sites with remarkable affinity for a specific antigen.

Gene Ontology: plasma membrane (GO:0005886); adaptive immune response (GO:0002250); antigen binding (GO:0003823); immunoglobulin receptor binding (GO:0034987); IgD immunoglobulin complex (GO:0071738); B cell receptor signaling pathway (GO:0050853); extracellular space (GO:0005615)

Components:
- IGHD (Immunoglobulin heavy constant delta, UniProt P01880), 2 copies
- IGLC3 (Immunoglobulin lambda constant 3, UniProt P0DOY3), 2 copies

Reactome: R-HSA-983674
Evidence: biological system reconstruction evidence based on inference from background scientific knowledge used in manual assertion (ECO:0005547)
References: PMID 20176268